Organism: Arabidopsis thaliana
Source: AraCyc 15.0

Reactions in order:
1. D-ribose 5-phosphate + ATP => H+ + 5-phospho-α-D-ribose 1-diphosphate + AMP (EC 2.7.6.1)
   enzyme: ribose-phosphate diphosphokinase, encoded by AT1G10700.1; evidence: experimental, PMID 10082968
   enzyme: ribose-phosphate diphosphokinase, encoded by AT2G35390.2, AT2G42910.1, AT1G32380.1; evidence: computational, experimental, PMID 10082968
   enzyme: ribose-phosphate diphosphokinase, encoded by AT2G44530.1; evidence: computational

Genes (5): PRS3, AT2G35390, AT2G42910, AT2G44530, PRS2

This is the pathway PRPP biosynthesis I

Identifier: PWY0-662
Synonyms: 5-phosphoribosyl 1-pyrophosphate biosynthesis
Pathway class: Sugar Phosphate Biosynthesis
Evidence: experimental
References: PMID 12700258, 11278632, 11604537, 10082968, 15820655

Summary:
General background: Phosphoribosyl-α-1-diphosphate (PRPP) is the starting point for the de novo biosynthesis of purines (see de novo biosynthesis of purine nucleotides, superpathway of purine nucleotides de novo biosynthesis I) and L-histidine biosynthesis and is the phosphoribosyl donor involved in the biosynthesis and salvage of pyrimidines (see UMP biosynthesis I, pyrimidine salvage pathway) and L-tryptophan biosynthesis. Therefore PRPP synthases catalyzing PRPP are believed to be essential for all free living organisms [PMID 15820655].

PRPP may be synthesized from ribose 5-phosphate by PRPP synthase or, alternately, by the enzymes phosphopentomutase, ribose 1-phosphokinase (putative), and ribose 1,5-bisphosphokinase as shown in E. coli [PMID 12700258]. 

About the pathway: The PRPP synthases catalyzing the formation of PRPP from ribose 5-phosphate (RPP) can be divided into two classes. Class 1 comprises the 'classical' PRPP synthases requiring inorganic phosphate (Pi) for maximal activity. Class 2 is a recently discovered novel group of PRPP synthases which do not need Pi for activity, exhibit a low specificity for diphosphoryl donors and lack allosteric regulation [PMID 11278632] [PMID 11604537].

The genes encoding four isoforms of 5-phospho-D-ribosyl alpha-1-diphosphate synthase, i.e. PRPP synthases 1 to 4 have been identified in Arabidopsis thaliana and partially characterized. PRPP synthases 1 and 2 belong to the classic class I and reach maximal activity only when provided with Pi whereas PRPP synthases 3 and 4 were independent of Pi for activity [PMID 10082968]. The occurrence of those two classes of PRPP synthases in plants has been discussed as a functional redundancy that may support the PRPP formation over a wide range and more independent of intracellular Pi concentrations.
